a 5'-end triphospho-guanosine in mRNA + H2O = a 5'-end diphospho-guanosine in mRNA + phosphate + H(+)
Rhea reaction RHEA:60832

Left side:
- a 5'-end triphospho-guanosine in mRNA: GENERIC:15677; reactive part a 5'-end triphospho-guanosine residue (CHEBI:143964)
- H2O [water]: CHEBI:15377; formula H2O, charge 0; SMILES O
Right side:
- a 5'-end diphospho-guanosine in mRNA: GENERIC:15679; reactive part a 5'-end diphospho-guanosine residue (CHEBI:143970)
- phosphate [hydrogenphosphate]: CHEBI:43474; formula HO4P, charge -2; SMILES O=P([O-])([O-])O
- H(+) [hydron]: CHEBI:15378; formula H, charge 1; SMILES [H+]
Reaction SMILES (left to right): *O[C@H]1[C@@H](O)[C@H](N2/C=N\C3=C2N=C(N)NC3=O)O[C@@H]1COP(=O)([O-])OP(=O)([O-])OP(=O)([O-])[O-].[H]O[H]>>*O[C@H]1[C@@H](O)[C@H](N2/C=N\C3=C2N=C(N)NC3=O)O[C@@H]1COP(=O)([O-])OP(=O)([O-])[O-].O=P([O-])([O-])O.[H+]
Status: approved, chemically balanced.
Gene Ontology function: GO:0140818 mRNA 5'-triphosphate monophosphatase activity
Specific form of: a 5'-end triphospho-(purine-ribonucleoside) in mRNA + H2O = a 5'-end diphospho-(purine-ribonucleoside) in mRNA + phosphate + H(+) (RHEA:11008)

Literature: PMID:9200605, PMID:26496697, PMID:21683636, PMID:27317694, PMID:21956912, PMID:10589681, PMID:11350947, PMID:11844801
